Reaction: 2-oxoglutarate + taxifolin + O2 = CO2 + H(+) + succinate + quercetin + H2O
Mass and charge balanced.
Compounds:
- 2-oxoglutarate (MNXM1368744; chebi:16810), C5H4O5, charge -2, SMILES O=C([O-])CCC(=O)C(=O)[O-]
- taxifolin (MNXM1370061; metacycM:Dihydroquercetins), C15H12O7, charge 0, SMILES O=C1C2=C(C=C(O)C=C2O)OC(C2=CC=C(O)C(O)=C2)[C@H]1O
- O2 (MNXM735438; chebi:15379), O2, charge 0, SMILES O=O
- CO2 (MNXM13; chebi:16526), CO2, charge 0, SMILES O=C=O
- H(+) (MNXM1; mnx:PROTON), H, charge 1, SMILES [H+]
- succinate (MNXM25; chebi:30031), C4H4O4, charge -2, SMILES O=C([O-])CCC(=O)[O-]
- quercetin (MNXM620; chebi:57694), C15H9O7, charge -1, SMILES O=C1C(O)=C(C2=CC(O)=C(O)C=C2)OC2=C1C(O)=CC([O-])=C2
- H2O (WATER; mnx:WATER), H2O, charge 0, SMILES [H]O[H]

The same reaction in each source database:
- SABIO-RK: O2 + 2-Oxoglutarate + Taxifolin = H2O + CO2 + Succinate + Quercetin

Names: flavonol synthase
EC numbers: 1.14.20.6 (flavonol synthase)
Source identifiers: SABIO-RK 2139
MetaNetX MNXR195675
